Caseinolytic peptidase B protein homolog (gene CLPB, UniProt Q5E9N5, BMDBP01244)

Organism: Bos taurus
Type: enzyme
EC: 3.6.1.-
General function: Posttranslational modification, protein turnover, chaperones
Specific function: May function as a regulatory ATPase and be related to secretion/protein trafficking process.

Associated metabolites:
Potassium